CENPS (apoptosis-inducing, TAF9-like domain 1)
Signalling relations curated in SPIKE. Organism: Homo sapiens.

- Member of: MHF (complex)
- Upstream: FANCM activates (+) CENPS by physical interaction [Yan 2010, PMID 20347428]